Twycross2010_Auxin_Transport (BioModels MODEL1005200000)

Publication: PMID 20346112

This is a model with 20 cells - 20 cytplasms and 21 apoplasts - as described in the article:
Stochastic and deterministic multiscale models for systems biology: an auxin-transport case study.
by Twycross J, Band LR, Bennett MJ, King JR, Krasnogor N. BMC Syst Biol. 2010 Mar 26;4:34. PubmedID: 20346112 ; DOI: 10.1186/1752-0509-4-34
Abstract:
Background:
Stochastic and asymptotic methods are powerful tools in developing multiscale systems biology models; however, little has been done in this context to compare the efficacy of these methods. The majority of current systems biology modelling research, including that of auxin transport, uses numerical simulations to study the behaviour of large systems of deterministic ordinary differential equations, with little consideration of alternative modelling frameworks.
Results:
In this case study, we solve an auxin-transport model using analytical methods, deterministic numerical simulations and stochastic numerical simulations. Although the three approaches in general predict the same behaviour, the approaches provide different information that we use to gain distinct insights into the modelled biological system. We show in particular that the analytical approach readily provides straightforward mathematical expressions for the concentrations and transport speeds, while the stochastic simulations naturally provide information on the variability of the system.
Conclusions:
Our study provides a constructive comparison which highlights the advantages and disadvantages of each of the considered modelling approaches. This will prove helpful to researchers when weighing up which modelling approach to select. In addition, the paper goes some way to bridging the gap between these approaches, which in the future we hope will lead to integrative hybrid models.

Compartments: compartment (size 1)

Species
- ext: initial 0; fixed
- S: initial 1
- a0: initial 0
- c1: initial 0
- a1: initial 0
- c2: initial 0
- a2: initial 0
- c3: initial 0
- a3: initial 0
- c4: initial 0
- a4: initial 0
- c5: initial 0
- a5: initial 0
- c6: initial 0
- a6: initial 0
- c7: initial 0
- a7: initial 0
- c8: initial 0
- a8: initial 0
- c9: initial 0
- a9: initial 0
- c10: initial 0
- a10: initial 0
- c11: initial 0
- a11: initial 0
- c12: initial 0
- a12: initial 0
- c13: initial 0
- a13: initial 0
- c14: initial 0
- a14: initial 0
- c15: initial 0
- a15: initial 0
- c16: initial 0
- a16: initial 0
- c17: initial 0
- a17: initial 0
- c18: initial 0
- a18: initial 0
- c19: initial 0
- a19: initial 0
- c20: initial 0
- a20: initial 0
- Fvar: initial 0
- Aprotc: fixed
- Aprota: fixed
- Aaniona: fixed
- Aanionc: fixed
- Bc: fixed
- Ba: fixed

Reactions
1. v1: ext <=> S
   modifiers: a0, S
   rate = 2 * Dvar * (a0 - S) / (Ls * (Ls + lambda))
2. v2: ext <=> a0
   modifiers: S, Aprotc, c1, Aprota
   rate = 2 * Dvar * (S - a0) / (lambda * (Ls + lambda)) + Pdiff / lambda * (Aprotc * c1 - Aprota * a0)
3. v3: ext <=> c1
   modifiers: Aprota (raises the rate), a0 (raises the rate), a1 (raises the rate), Aprotc (raises the rate), Ba (raises the rate), Bc (lowers the rate)
   rate = Pdiff * (Aprota * (a0 + a1) - 2 * Aprotc * c1) / lcyt + PPin * (Ba * a1 - Bc * c1) / lcyt
4. v4: ext <=> a1
   modifiers: Ba, Bc, c1, Aprota, Aprotc, c2
   rate = PPin * (-Ba * a1 + Bc * c1) / lambda + Pdiff * ((-2) * Aprota * a1 + Aprotc * (c1 + c2)) / lambda
5. v5: ext <=> c2
   modifiers: Aprota (raises the rate), a1 (raises the rate), a2 (raises the rate), Aprotc (raises the rate), Ba (raises the rate), Bc (lowers the rate)
   rate = Pdiff * (Aprota * (a1 + a2) - 2 * Aprotc * c2) / lcyt + PPin * (Ba * a2 - Bc * c2) / lcyt
6. v6: ext <=> a2
   modifiers: Ba, Bc, c2, Aprota, Aprotc, c3
   rate = PPin * (-Ba * a2 + Bc * c2) / lambda + Pdiff * ((-2) * Aprota * a2 + Aprotc * (c2 + c3)) / lambda
7. v7: ext <=> c3
   modifiers: Aprota (raises the rate), a2 (raises the rate), a3 (raises the rate), Aprotc (raises the rate), Ba (raises the rate), Bc (lowers the rate)
   rate = Pdiff * (Aprota * (a2 + a3) - 2 * Aprotc * c3) / lcyt + PPin * (Ba * a3 - Bc * c3) / lcyt
8. v8: ext <=> a3
   modifiers: Ba, Bc, c3, Aprota, Aprotc, c4
   rate = PPin * (-Ba * a3 + Bc * c3) / lambda + Pdiff * ((-2) * Aprota * a3 + Aprotc * (c3 + c4)) / lambda
9. v9: ext <=> c4
   modifiers: Aprota (raises the rate), a3 (raises the rate), a4 (raises the rate), Aprotc (raises the rate), Ba (raises the rate), Bc (lowers the rate)
   rate = Pdiff * (Aprota * (a3 + a4) - 2 * Aprotc * c4) / lcyt + PPin * (Ba * a4 - Bc * c4) / lcyt
10. v10: ext <=> a4
   modifiers: Ba, Bc, c4, Aprota, Aprotc, c5
   rate = PPin * (-Ba * a4 + Bc * c4) / lambda + Pdiff * ((-2) * Aprota * a4 + Aprotc * (c4 + c5)) / lambda
11. v11: ext <=> c5
   modifiers: Aprota (raises the rate), a4 (raises the rate), a5 (raises the rate), Aprotc (raises the rate), Ba (raises the rate), Bc (lowers the rate)
   rate = Pdiff * (Aprota * (a4 + a5) - 2 * Aprotc * c5) / lcyt + PPin * (Ba * a5 - Bc * c5) / lcyt
12. v12: ext <=> a5
   modifiers: Ba, Bc, c5, Aprota, Aprotc, c6
   rate = PPin * (-Ba * a5 + Bc * c5) / lambda + Pdiff * ((-2) * Aprota * a5 + Aprotc * (c5 + c6)) / lambda
13. v13: ext <=> c6
   modifiers: Aprota (raises the rate), a5 (raises the rate), a6 (raises the rate), Aprotc (raises the rate), Ba (raises the rate), Bc (lowers the rate)
   rate = Pdiff * (Aprota * (a5 + a6) - 2 * Aprotc * c6) / lcyt + PPin * (Ba * a6 - Bc * c6) / lcyt
14. v14: ext <=> a6
   modifiers: Ba, Bc, c6, Aprota, Aprotc, c7
   rate = PPin * (-Ba * a6 + Bc * c6) / lambda + Pdiff * ((-2) * Aprota * a6 + Aprotc * (c6 + c7)) / lambda
15. v15: ext <=> c7
   modifiers: Aprota (raises the rate), a6 (raises the rate), a7 (raises the rate), Aprotc (raises the rate), Ba (raises the rate), Bc (lowers the rate)
   rate = Pdiff * (Aprota * (a6 + a7) - 2 * Aprotc * c7) / lcyt + PPin * (Ba * a7 - Bc * c7) / lcyt
16. v16: ext <=> a7
   modifiers: Ba, Bc, c7, Aprota, Aprotc, c8
   rate = PPin * (-Ba * a7 + Bc * c7) / lambda + Pdiff * ((-2) * Aprota * a7 + Aprotc * (c7 + c8)) / lambda
17. v17: ext <=> c8
   modifiers: Aprota (raises the rate), a7 (raises the rate), a8 (raises the rate), Aprotc (raises the rate), Ba (raises the rate), Bc (lowers the rate)
   rate = Pdiff * (Aprota * (a7 + a8) - 2 * Aprotc * c8) / lcyt + PPin * (Ba * a8 - Bc * c8) / lcyt
18. v18: ext <=> a8
   modifiers: Ba, Bc, c8, Aprota, Aprotc, c9
   rate = PPin * (-Ba * a8 + Bc * c8) / lambda + Pdiff * ((-2) * Aprota * a8 + Aprotc * (c8 + c9)) / lambda
19. v19: ext <=> c9
   modifiers: Aprota (raises the rate), a8 (raises the rate), a9 (raises the rate), Aprotc (raises the rate), Ba (raises the rate), Bc (lowers the rate)
   rate = Pdiff * (Aprota * (a8 + a9) - 2 * Aprotc * c9) / lcyt + PPin * (Ba * a9 - Bc * c9) / lcyt
20. v20: ext <=> a9
   modifiers: Ba, Bc, c9, Aprota, Aprotc, c10
   rate = PPin * (-Ba * a9 + Bc * c9) / lambda + Pdiff * ((-2) * Aprota * a9 + Aprotc * (c10 + c9)) / lambda
21. v21: ext <=> c10
   modifiers: Aprota (raises the rate), a10 (raises the rate), a9 (raises the rate), Aprotc (raises the rate), Ba (raises the rate), Bc (lowers the rate)
   rate = Pdiff * (Aprota * (a10 + a9) - 2 * Aprotc * c10) / lcyt + PPin * (Ba * a10 - Bc * c10) / lcyt
22. v22: ext <=> a10
   modifiers: Ba, Bc, c10, Aprota, Aprotc, c11
   rate = PPin * (-Ba * a10 + Bc * c10) / lambda + Pdiff * ((-2) * Aprota * a10 + Aprotc * (c10 + c11)) / lambda
23. v23: ext <=> c11
   modifiers: Aprota (raises the rate), a10 (raises the rate), a11 (raises the rate), Aprotc (raises the rate), Ba (raises the rate), Bc (lowers the rate)
   rate = Pdiff * (Aprota * (a10 + a11) - 2 * Aprotc * c11) / lcyt + PPin * (Ba * a11 - Bc * c11) / lcyt
24. v24: ext <=> a11
   modifiers: Ba, Bc, c11, Aprota, Aprotc, c12
   rate = PPin * (-Ba * a11 + Bc * c11) / lambda + Pdiff * ((-2) * Aprota * a11 + Aprotc * (c11 + c12)) / lambda
25. v25: ext <=> c12
   modifiers: Aprota (raises the rate), a11 (raises the rate), a12 (raises the rate), Aprotc (raises the rate), Ba (raises the rate), Bc (lowers the rate)
   rate = Pdiff * (Aprota * (a11 + a12) - 2 * Aprotc * c12) / lcyt + PPin * (Ba * a12 - Bc * c12) / lcyt
26. v26: ext <=> a12
   modifiers: Ba, Bc, c12, Aprota, Aprotc, c13
   rate = PPin * (-Ba * a12 + Bc * c12) / lambda + Pdiff * ((-2) * Aprota * a12 + Aprotc * (c12 + c13)) / lambda
27. v27: ext <=> c13
   modifiers: Aprota (raises the rate), a12 (raises the rate), a13 (raises the rate), Aprotc (raises the rate), Ba (raises the rate), Bc (lowers the rate)
   rate = Pdiff * (Aprota * (a12 + a13) - 2 * Aprotc * c13) / lcyt + PPin * (Ba * a13 - Bc * c13) / lcyt
28. v28: ext <=> a13
   modifiers: Ba, Bc, c13, Aprota, Aprotc, c14
   rate = PPin * (-Ba * a13 + Bc * c13) / lambda + Pdiff * ((-2) * Aprota * a13 + Aprotc * (c13 + c14)) / lambda
29. v29: ext <=> c14
   modifiers: Aprota (raises the rate), a13 (raises the rate), a14 (raises the rate), Aprotc (raises the rate), Ba (raises the rate), Bc (lowers the rate)
   rate = Pdiff * (Aprota * (a13 + a14) - 2 * Aprotc * c14) / lcyt + PPin * (Ba * a14 - Bc * c14) / lcyt
30. v30: ext <=> a14
   modifiers: Ba, Bc, c14, Aprota, Aprotc, c15
   rate = PPin * (-Ba * a14 + Bc * c14) / lambda + Pdiff * ((-2) * Aprota * a14 + Aprotc * (c14 + c15)) / lambda
31. v31: ext <=> c15
   modifiers: Aprota (raises the rate), a14 (raises the rate), a15 (raises the rate), Aprotc (raises the rate), Ba (raises the rate), Bc (lowers the rate)
   rate = Pdiff * (Aprota * (a14 + a15) - 2 * Aprotc * c15) / lcyt + PPin * (Ba * a15 - Bc * c15) / lcyt
32. v32: ext <=> a15
   modifiers: Ba, Bc, c15, Aprota, Aprotc, c16
   rate = PPin * (-Ba * a15 + Bc * c15) / lambda + Pdiff * ((-2) * Aprota * a15 + Aprotc * (c15 + c16)) / lambda
33. v33: ext <=> c16
   modifiers: Aprota (raises the rate), a15 (raises the rate), a16 (raises the rate), Aprotc (raises the rate), Ba (raises the rate), Bc (lowers the rate)
   rate = Pdiff * (Aprota * (a15 + a16) - 2 * Aprotc * c16) / lcyt + PPin * (Ba * a16 - Bc * c16) / lcyt
34. v34: ext <=> a16
   modifiers: Ba, Bc, c16, Aprota, Aprotc, c17
   rate = PPin * (-Ba * a16 + Bc * c16) / lambda + Pdiff * ((-2) * Aprota * a16 + Aprotc * (c16 + c17)) / lambda
35. v35: ext <=> c17
   modifiers: Aprota (raises the rate), a16 (raises the rate), a17 (raises the rate), Aprotc (raises the rate), Ba (raises the rate), Bc (lowers the rate)
   rate = Pdiff * (Aprota * (a16 + a17) - 2 * Aprotc * c17) / lcyt + PPin * (Ba * a17 - Bc * c17) / lcyt
36. v36: ext <=> a17
   modifiers: Ba, Bc, c17, Aprota, Aprotc, c18
   rate = PPin * (-Ba * a17 + Bc * c17) / lambda + Pdiff * ((-2) * Aprota * a17 + Aprotc * (c17 + c18)) / lambda
37. v37: ext <=> c18
   modifiers: Aprota (raises the rate), a17 (raises the rate), a18 (raises the rate), Aprotc (raises the rate), Ba (raises the rate), Bc (lowers the rate)
   rate = Pdiff * (Aprota * (a17 + a18) - 2 * Aprotc * c18) / lcyt + PPin * (Ba * a18 - Bc * c18) / lcyt
38. v38: ext <=> a18
   modifiers: Ba, Bc, c18, Aprota, Aprotc, c19
   rate = PPin * (-Ba * a18 + Bc * c18) / lambda + Pdiff * ((-2) * Aprota * a18 + Aprotc * (c18 + c19)) / lambda
39. v39: ext <=> c19
   modifiers: Aprota (raises the rate), a18 (raises the rate), a19 (raises the rate), Aprotc (raises the rate), Ba (raises the rate), Bc (lowers the rate)
   rate = Pdiff * (Aprota * (a18 + a19) - 2 * Aprotc * c19) / lcyt + PPin * (Ba * a19 - Bc * c19) / lcyt
40. v40: ext <=> a19
   modifiers: Ba, Bc, c19, Aprota, Aprotc, c20
   rate = PPin * (-Ba * a19 + Bc * c19) / lambda + Pdiff * ((-2) * Aprota * a19 + Aprotc * (c19 + c20)) / lambda
41. v41: ext <=> c20
   modifiers: Aprota (raises the rate), a19 (raises the rate), a20 (raises the rate), Aprotc (raises the rate), Ba (raises the rate), Bc (lowers the rate)
   rate = Pdiff * (Aprota * (a19 + a20) - 2 * Aprotc * c20) / lcyt + PPin * (Ba * a20 - Bc * c20) / lcyt
42. v42: ext <=> a20
   modifiers: Fvar, Aprotc, c20, Aprota, Bc, Ba
   rate = 2 * Dvar * (Fvar - a20) / (lambda * (Ls + lambda)) + Pdiff / lambda * (Aprotc * c20 - Aprota * a20) + PPin / lambda * (Bc * c20 - Ba * a20)
43. v43: ext <=> Fvar
   modifiers: a20, Fvar
   rate = 2 * Dvar * (a20 - Fvar) / (Ls * (Ls + lambda))

Rules and equations
- Aprotc = 1 / (1 + 10^(pHc - pK))
- Aprota = 1 / (1 + 10^(pHa - pK))
- Aaniona = 1 - Aprota
- Aanionc = 1 - Aprotc
- subval = (-F) * V / (R * T)
- Bc = Aanionc * (-subval) / (2.71828^(-subval) - 1)
- Ba = Aaniona * subval / (2.71828^subval - 1)

Parameters
lcyt = 0.0001; w = 1e-05; L = 0.002; Ls = 0.002; lambda = 5e-07; Pdiff = 5.6e-07; PPin = 3.3e-06; Dvar = 6.7e-10; pHc = 7.2; pHa = 5.3; pK = 4.8; V = -0.12
T = 295.15; F = 96485.3; R = 8.31447